SynGO synapse annotation of Camk2a
Organism: Rattus norvegicus
Type: Gene Ontology causal activity model
Rationale: Authors use rat hippocampal slices to investigate the molecular signaling underlying postsynaptic plasticity. They performed electrophysiological recordings in the CA1 hippocampal region and found that overexpression of a constitutively active form of Ras, as well as CaMKII, leaded to a potentiation of the AMPAR-mediated transmission. In both cases, application of the MEK blocker PD98059, prevented the effect. By using electrophysiologically tagged receptors, authors showed that such potentiation is due to the delivery of AMPA receptors to synapses, which was prevented by the MEK inhibitor. Finally, authors showed that activation of Ras is required for LTP induction, a process that was also prevented by the use of the MEK inhibitor. Altogether the data suggests the involvement of MEK in AMPAR delivery required for LTP induction. 17/11/2017 Pim - I have trouble to understand the precise site of action that the authors claim for MEK. They measure the amount of AMPARs in the PSD after LTP induction which would justify the term 'regulation of neurotransmitter receptor localization to postsynaptic specialization membrane (GO:0098696)'. However, this term is implemented for proteins that are shown to regulate the anchoring of NTRs. The increased number of AMPARs described in this paper may very well be the increased insertion of the receptors into the plasma membrane (more NTRs) and unchanged anchoring properties of the PSD. I propose to annotate to the more high-level term. - Final judgement: the term 'regulation of neurotransmitter receptor localization to postsynaptic specialization membrane (GO:0098696)' is no longer reserved for representing modified clustering properties of the PSD (https://github.com/geneontology/synapse/issues/95). This term was selected for these data.. Experimental description: There is not specific information in the M&M section or text, but in the M&M - Electrophysiology section it is written "Constructs were expressed in CA1 neurons in rat hippocampal slices". 6/12/2017 Pim - Species of overexpressed CAMKII is rat (traced back to PMID:10731148): "CaMKII cDNA was isolated from a rat forebrain cDNA library, ..." - The gene paralog of CAMKII was not stated in the paper. Authors were contacted. The paralog was:"CaMKII alpha RM" (Malinow, Roberto [[e-mail address]], dd. 6/12/2017)

Annotated activities:
1. activity of Camk2a [over expression analysis, patch-clamp recording: PMID 12202034]
   part of: regulation of neurotransmitter receptor localization to postsynaptic specialization membrane (occurs in glutamatergic synapse (part of hippocampal formation)) [PMID 12202034]

Gene products: Camk2a